Pathway figure: A proposed mechanism relating the transition to chronic pain and the loss of analgesic efficacy
Paper: Shared Mechanisms for Opioid Tolerance and a Transition to Chronic Pain. Elizabeth K. Joseph, et al. J Neurosci. 2010 Mar 31;30(13):4660-4666. PMC2857996, Figure 5
Candidate Homo sapiens genes, from OCR of the figure and alias matching: PRKAR1A, PRKAR2A, PRKACA, PRKAR1B, PRKACB, PRKACG, PRKAR2B

Caption: A proposed mechanism relating the transition to chronic pain and the loss of analgesic efficacy. A, In a nociceptor (purple) in the hindpaw of a naive animal, a proinflammatory cytokine (PGE2), causes acute pain (hyperalgesia lasting <4 h) that is mediated by activation of a Gs-protein-coupled receptor for prostaglandin (EP-R) causing increased adenylyl cyclase (AC) activity and activation of PKA, ultimately leading to increased membrane excitability and nerve activity, which underlies acute pain. In the naive animal, μ-opioids act at their receptor (μ-R) to inhibit the second messenger pathway mediating acute pain (μ-R activates a Gi/o protein which inhibits AC). B, The transition to chronic pain and loss of analgesic efficacy is due to a change in second messenger signaling in the nociceptor (priming). This change can be induced by exposure either to a proinflammatory cytokine or to an opioid analgesic. In this primed state, both the prostaglandin and opioid receptors become coupled to PKCε (via Gi/o) and can produce prolonged hyperalgesia, a model of chronic pain and opioid tolerance and dependence.
